Mug1 (MGI:MGI:99837)
GO-CAM causal activity model. Organism: Mus musculus.

Annotated activities:
- Mug1 acts causally upstream of or within embryo implantation [genetic interaction: PMID 14580373]